Pathway: biotin biosynthesis
Organism: Alteromonas mediterranea (strain DSM 17117 / CIP 110805 / LMG 28347 / Deep ecotype)

Class: Cofactor biosynthesis

Sub-pathway: biotin from 7,8-diaminononanoate
Step 1 of 2: ATP-dependent dethiobiotin synthetase BioD, gene bioD (MADE_1007270), UniProt B4S0P6, EC 6.3.3.3
  (7R,8S)-7,8-diammoniononanoate + CO2 + ATP = (4R,5S)-dethiobiotin + ADP + phosphate + 3 H(+) [RHEA:15805]
  Cofactors: Mg(2+)
  Location: Cytoplasm
  Function: Catalyzes a mechanistically unusual reaction, the ATP-dependent insertion of CO2 between the N7 and N8 nitrogen atoms of 7,8-diaminopelargonic acid (DAPA, also called 7,8-diammoniononanoate) to form a ureido ring.
  Evidence for the pathway: by sequence model
Step 2 of 2: Biotin synthase, gene bioB (MADE_1007255), UniProt B4S0P9, EC 2.8.1.6
  (4R,5S)-dethiobiotin + (sulfur carrier)-SH + 2 reduced [2Fe-2S]-[ferredoxin] + 2 S-adenosyl-L-methionine = (sulfur carrier)-H + biotin + 2 5'-deoxyadenosine + 2 L-methionine + 2 oxidized [2Fe-2S]-[ferredoxin] [RHEA:22060]
  Cofactors: [4Fe-4S] cluster, [2Fe-2S] cluster
  Function: Catalyzes the conversion of dethiobiotin (DTB) to biotin by the insertion of a sulfur atom into dethiobiotin via a radical-based mechanism.
  Evidence for the pathway: by sequence model
